Transport systems of one family in the Transporter Classification Database (Putative transport proteins).

Uncharacterized protein of 557 aas and 10 TMSs.
Example: UP of Cryptosporidium parvum
Protein: XP_628636 - XP_628636.1 membrane protein - Cryptosporidium parvum Iowa II - 9 TMS

Uncharacterized protein of 675 aas and 11 probable TMSs in a 7 + 3 + 1 TMS arrangement.
Example: UP of Cryptosporidium ryanae
Protein: KAH8739949.1 - hypothetical protein FG386_001062 - Cryptosporidium ryanae - 10 TMS

Uncharacterized protein of 520 aas and ~13 TMSs
Example: UP of Babesia microti
Protein: XP_021337925.1 - conserved Plasmodium membrane protein, unknown function - Babesia microti strain RI - 13 TMS

Uncharacterized protein of 666 aas and 12 or 13 TMSs in a 4 + 2 + 6 or 7 TMS arrangement.
Example: UP of Bodo saltans
Protein: CUG04790 - CUG04790.1 transmembrane protein, putative - Bodo saltans - 12 TMS

Uncharacterized protein of 493 aas and 12 TMSs in a 4 + 2 + 2 + 2 + 2 TMS arrangement.
Example: UP of Pseudomonas sp.
Protein: WP_130263572 - WP_130263572.1 hypothetical protein - Pseudomonas sp. SNU WT1 - 12 TMS

Uncharacterized protein of 767 aas and 14 TMSs in a 2 + 2 + 2 + 2 (space) + 2 + 2 + 2 TMS arrangement.
Example: UP of Eimeria acervulina
Protein: XP_013251641.1 - hypothetical protein, conserved - Eimeria acervulina - 14 TMS

Uncharacterized protein of 684 aas and 12 TMSs in a 6 + 6 TMS arrangement, where each 6 TMS repeat occurs in a 2 + 2 + 2 TMS arrangement.
Example: UP of Cyclospora cayetanensis
Protein: XP_026192773.1 - uncharacterized protein LOC34618533 - Cyclospora cayetanensis - 12 TMS

Uncharacterized protein of 512 aas and 12 TMSs in a 6 + 6 TMS arrangement.
Example: UP of Aureococcus anophagefferens
Protein: XP_009033032.1 - hypothetical protein AURANDRAFT_61184 - Aureococcus anophagefferens - 12 TMS

Uncharacterized protein of 871 aas and 13 TMSs, one at the N-terminus, and then two clusters of 6 TMSs, each with a 4 + 2 TMS spacing.
Example: UP of Elusimicrobia bacterium (freshwater metagenome)
Protein: UPT73415.1 - MAG: hypothetical protein M0D55_16285 - Elusimicrobia bacterium - 13 TMS

Uncharacterized protein of 956 aas and 12 TMSs in a 6 + 6 TMS arrangement.
Example: UP of Plasmodium falciparum
Protein: PF3D7_0305300 (O97238) - Transporter, putative - Plasmodium falciparum (isolate 3D7) - 9 TMS

Uncharacterized protein of 684 aas and 12 TMSs in a 6 + 6 TMS arrangement.
Example: UP of Cyclospora cayetanensis
Protein: OEH79225 - OEH79225.1 transmembrane protein - Cyclospora cayetanensis - 12 TMS

Name of this entry: The Sar TMS10 Membrane Protein (S10MP) Family (TC 9.B.442).